Caption: Activation of the Wnt/Ca2+pathway triggers the release of intracellular calcium stores. In the Wnt/Ca2+pathway, binding of Wnt ligand to Fz activates G-proteins, which in turn activate Dsh. Activated Dsh binds phosphodiesterase (PDE), which inhibits Protein Kinase G (PKG) and causes an increase in intracellular calcium, as well as the enzyme phospholipase C (PLC). Activated PLC produces inositol triphosphate (IP3) and 1,2-diacylglycerol (DAG) from the membrane-bound phospholipid phosphatidyl inositol 4,5-bisphosphate. IP3 triggers release of intracellular Ca2+ from stores in the endoplasmic reticulum (ER), which activates a number of downstream targets, including CamKII, calcineurin, and protein kinase C (PKC). Activation of PKC by Ca2+ requires DAG, and leads to phosphorylation and activation of cell division control protein 42 (Cdc42), a GTPase. Activation of calcineurin by Ca2+ and calmodulin (not pictured), dephosphorylates and activates the nuclear factor associated with T cells (NFAT) family of transcription factors, thereby facilitating transcription of their target genes and linking intracellular Ca2+signaling to gene expression. Target genes of the NFAT family include genes critical for the immune response, but have also been shown to influence ventral cell fates in vertebrate embryos. Finally, CamKII activation has a downstream effect that includes antagonizing β-catenin/TCF regulated transcription.
Paper: Wnt/β-catenin signaling plays an ever-expanding role in stem cell self-renewal, tumorigenesis and cancer chemoresistance. Maryam K. Mohammed, et al. Genes Dis. 2016 Mar;3(1):11-40. PMC4827448, Fig. 4
Pathway figure: Activation of the Wnt/Ca2+pathway triggers the release of intracellular calcium stores
